Verapamil
Hepatus pudibundus, Comparative Toxicogenomics Database, MeSH D014700

Effects on cell and tissue processes:
- Verapamil inhibits the reaction [lead nitrate results in increased negative regulation of cell volume], in Gills, Cells, Cultured (PMID 22115908)
